Candidate Homo sapiens genes, from OCR of the figure and alias matching: ATF4, HT, ATG7

Caption: IL-22 activates autophagy in hepatocytes via stimulating ATF4-ATG7 signaling pathway and protects hepatocytes against LPS-induced apoptosis. Pre-treatment of IL-22 is effective to alleviate LPS-induced acute liver injury.
Paper: IL-22 ameliorates LPS-induced acute liver injury by autophagy activation through ATF4-ATG7 signaling. Lujing Shao, et al. Cell Death Dis. 2020 Nov;11(11):970. PMC7658242, F8
Pathway figure: IL-22 ameliorates LPS-induced acute liver injury by autophagy activation through ATF4-ATG7 signaling
